One subsystem of iSFxv_1172, a genome-scale metabolic model of Shigella flexneri 2002017: 1 reaction and 1 gene.

reaction | equation | compartment | EC | gene rule | PMID
2-oxo-hept-3-ene-1,7-dioate hydratase | 2-Oxohept-3-ene-1,7-dioate + H2O → 2,4-Dihydroxyhept-2-enedioate | cytosol | 4.2.1.- | SFxv_4774 | -

Subsystem: Tyrosine metabolism